LexA regulon
Dorea formicigenerans ATCC 27755, RegPrecise 3

Biological process: SOS response
Effector: DNA damage
Regulator family: LexA
Regulator locus tag: DORFOR_01560
Regulog: LexA - Clostridia-3
Regulator type: Transcription factor
Regulation mode: repressor
Size: 6 genes in 4 operons
Method: comparative genomics reconstruction; positions are relative to the first gene's start codon

Regulated operons:
- lexA. Sites: TCGAACTTTTGTTCGT at -287 (score 5.2); TCGAACAGTTGTTTGG at -259 (score 4.8); CCGAACATATTTTCTA at -219 (score 4.9). Genes: lexA (DORFOR_01560): SOS-response repressor and protease LexA (EC 3.4.21.88).
- recA-recX. Site: CCGAACATTCGTTCGG at -38 (score 5.1). Genes: recA (DORFOR_01417): Recombination protein A; recX (DORFOR_01418): regulatory protein RecX.
- COG4277-BACPEC_02112. Sites: TCGAACAAATGTTCTT at -71 (score 5.3); CAGAACAGATGTTTGC at -45 (score 4.6). Genes: COG4277 (DORFOR_00795): Predicted DNA-binding protein with the Helix-hairpin-helix motif; BACPEC_02112 (DORFOR_00794): Uracil-DNA glycosylase, family 1.
- DORFOR_01559. Sites: TAGAAAATATGTTCGG at -168 (score 4.9); CCAAACAACTGTTCGA at -128 (score 4.8); ACGAACAAAAGTTCGA at -100 (score 5.2). Genes: DORFOR_01559: hypothetical protein.
